glyoxal-bis(4-methylthiosemicarbazonato)copper(II)
Homo sapiens, Comparative Toxicogenomics Database, MeSH C000595457

Effects on cell and tissue processes:
- [glyoxal-bis(4-methylthiosemicarbazonato)copper(II) co-treated with Metformin] results in decreased cell population proliferation, in Esophagus, Cell Line, Tumor (PMID 24886082)
- glyoxal-bis(4-methylthiosemicarbazonato)copper(II) results in decreased cell population proliferation, in Esophagus, Cell Line, Tumor (PMID 24886082)
